Cadmium Chloride (part 3 of 32)
Mus musculus, Comparative Toxicogenomics Database, MeSH D019256

- [Cadmium Chloride results in increased abundance of Cadmium] which results in increased expression of ANXA7 mRNA (PMID 37236586)
- [Cadmium Chloride results in increased abundance of Cadmium] which results in increased expression of AOX1 mRNA (PMID 37236586)
- [Cadmium Chloride results in increased abundance of Cadmium] which results in increased expression of AP2A1 mRNA (PMID 28111341)
- [Cadmium Chloride results in increased abundance of Cadmium] which results in decreased expression of AP2M1 mRNA (PMID 28111341)
- [Cadmium Chloride results in increased abundance of Cadmium] which results in increased expression of AP2M1 mRNA (PMID 37236586)
- [Cadmium Chloride results in increased abundance of Cadmium] which results in decreased expression of AP3M1 mRNA (PMID 37236586)
- [Cadmium Chloride results in increased abundance of Cadmium] which results in increased expression of AP3M2 mRNA (PMID 37236586)
- [Cadmium Chloride results in increased abundance of Cadmium] which results in decreased expression of AP4E1 mRNA (PMID 37236586)
- [Cadmium Chloride results in increased abundance of Cadmium] which results in decreased expression of AP5M1 mRNA (PMID 37236586)
- [Cadmium Chloride results in increased abundance of Cadmium] which results in decreased expression of AP5Z1 mRNA (PMID 37325564)
- [Cadmium Chloride results in increased abundance of Cadmium] which results in decreased expression of APBB2 mRNA (PMID 37236586)
- [Cadmium Chloride results in increased abundance of Cadmium] which results in increased expression of APCS protein (PMID 32935165)
- [Cadmium Chloride results in increased abundance of Cadmium] which results in decreased expression of APEX2 mRNA (PMID 37236586)
- [Cadmium Chloride results in increased abundance of Cadmium] which results in increased expression of APH1A mRNA (PMID 37236586)
- [Cadmium Chloride results in increased abundance of Cadmium] which affects the expression of APH1B mRNA (PMID 37236586)
- [Cadmium Chloride results in increased abundance of Cadmium] which results in increased expression of APH1C mRNA (PMID 37236586)
- [Cadmium Chloride results in increased abundance of Cadmium] which affects the expression of API5 mRNA (PMID 28111341)
- [Cadmium Chloride results in increased abundance of Cadmium] which results in increased expression of APMAP mRNA (PMID 37325564)
- [Cadmium Chloride results in increased abundance of Cadmium] which results in decreased expression of APOA1 protein (PMID 32935165)
- [Cadmium Chloride results in increased abundance of Cadmium] which affects the expression of APOA2 protein (PMID 32935165)
- [Cadmium Chloride results in increased abundance of Cadmium] which results in increased expression of APOA2 mRNA (PMID 37236586)
- [Cadmium Chloride results in increased abundance of Cadmium] which results in increased expression of APOA2 protein (PMID 32935165)
- [Cadmium Chloride results in increased abundance of Cadmium] which results in decreased expression of APOA4 protein (PMID 32935165)
- [Cadmium Chloride results in increased abundance of Cadmium] which results in decreased expression of APOC1 mRNA (PMID 37236586)
- [Cadmium Chloride results in increased abundance of Cadmium] which results in decreased expression of APOC2 mRNA (PMID 37236586)
- [Cadmium Chloride results in increased abundance of Cadmium] which results in decreased expression of APOC2L mRNA (PMID 37236586)
- [Cadmium Chloride results in increased abundance of Cadmium] which affects the expression of APOC3 protein (PMID 32935165)
- [Cadmium Chloride results in increased abundance of Cadmium] which results in increased expression of APOC3 protein (PMID 32935165)
- [Cadmium Chloride results in increased abundance of Cadmium] which affects the expression of APOC4 mRNA (PMID 37236586)
- APOE gene polymorphism results in increased susceptibility to [Cadmium Chloride results in increased abundance of Cadmium] (PMID 31626305)
- [Cadmium Chloride results in increased abundance of Cadmium] which affects the expression of APOE mRNA (PMID 37236586)
- [Cadmium Chloride results in increased abundance of Cadmium] which results in increased expression of APOE protein (PMID 32935165)
- [Cadmium Chloride results in increased abundance of Cadmium] which results in increased expression of APOL7A mRNA (PMID 37236586)
- [Cadmium Chloride results in increased abundance of Cadmium] which results in increased expression of APOM mRNA (PMID 37325564)
- APP mutant form inhibits the reaction [Cadmium Chloride results in increased activity of CASP3 protein] (PMID 26026611)
- APP mutant form inhibits the reaction [Cadmium Chloride results in increased activity of CASP7 protein] (PMID 26026611)
- [Cadmium Chloride results in decreased activity of CHRM1 protein] which results in increased expression of APP protein modified form (PMID 27377441)
- [Cadmium Chloride results in increased abundance of Cadmium] which results in decreased expression of APP mRNA (PMID 28111341, 37236586)
- CHRM1 mRNA inhibits the reaction [Cadmium Chloride results in increased expression of APP protein modified form] (PMID 27377441)
- HSF1 protein inhibits the reaction [Cadmium Chloride results in increased expression of APP protein] (PMID 30213552)
- HSPB2 protein inhibits the reaction [Cadmium Chloride results in increased expression of APP protein] (PMID 30213552)
- [Methylnitronitrosoguanidine co-treated with Cadmium Chloride] results in decreased expression of APP mRNA (PMID 19840844)
- [Cadmium Chloride results in increased abundance of Cadmium] which results in decreased expression of APPL1 mRNA (PMID 37236586)
- [Cadmium Chloride results in increased abundance of Cadmium] which results in increased expression of APTX mRNA (PMID 37236586)
- [Cadmium Chloride results in increased abundance of Cadmium] which results in increased expression of AQP11 mRNA (PMID 37236586)
- [Cadmium Chloride results in increased abundance of Cadmium] which results in increased expression of AQP7 mRNA (PMID 38382403)
- [Cadmium Chloride results in increased abundance of Cadmium] which results in increased expression of ARAF mRNA (PMID 37236586)
- [Cadmium Chloride results in increased abundance of Cadmium] which results in increased expression of ARAP1 mRNA (PMID 37236586)
- [Cadmium Chloride results in increased abundance of Cadmium] which results in decreased expression of ARAP3 mRNA (PMID 37325564)
- [Cadmium Chloride results in increased abundance of Cadmium] which results in increased expression of ARB2A mRNA (PMID 37236586)
- [Cadmium Chloride results in increased abundance of Cadmium] which affects the expression of ARC mRNA (PMID 28111341)
- [Cadmium Chloride results in increased abundance of Cadmium] which results in increased expression of ARF5 mRNA (PMID 37236586)
- [Cadmium Chloride results in increased abundance of Cadmium] which results in decreased expression of ARFIP1 mRNA (PMID 37236586)
- [Cadmium Chloride results in increased abundance of Cadmium] which results in decreased expression of ARG1 mRNA (PMID 32917723)
- [Cadmium Chloride results in increased abundance of Cadmium] which results in decreased expression of ARHGAP1 mRNA (PMID 37236586)
- [Cadmium Chloride results in increased abundance of Cadmium] which results in increased expression of ARHGAP12 mRNA (PMID 37236586)
- [Cadmium Chloride results in increased abundance of Cadmium] which results in increased expression of ARHGAP17 mRNA (PMID 37236586)
- [Cadmium Chloride results in increased abundance of Cadmium] which results in increased expression of ARHGAP19 mRNA (PMID 37236586)
- [Tetradecanoylphorbol Acetate co-treated with [Cadmium Chloride results in increased abundance of Cadmium]] affects the expression of ARHGAP20 mRNA (PMID 31904401)
- [Cadmium Chloride results in increased abundance of Cadmium] which results in decreased expression of ARHGAP22 mRNA (PMID 37236586)
- [Cadmium Chloride results in increased abundance of Cadmium] which results in decreased expression of ARHGAP23 mRNA (PMID 37236586)
- [Cadmium Chloride results in increased abundance of Cadmium] which results in increased expression of ARHGAP23 mRNA (PMID 28111341)
- [Cadmium Chloride results in increased abundance of Cadmium] which results in decreased expression of ARHGAP27 mRNA (PMID 37236586)
- [Cadmium Chloride results in increased abundance of Cadmium] which results in increased expression of ARHGAP44 mRNA (PMID 37236586)
- [Cadmium Chloride results in increased abundance of Cadmium] which results in decreased expression of ARHGAP5 mRNA (PMID 37236586)
- [Cadmium Chloride results in increased abundance of Cadmium] which results in increased expression of ARHGEF10L mRNA (PMID 37236586)
- [Cadmium Chloride results in increased abundance of Cadmium] which results in decreased expression of ARHGEF18 mRNA (PMID 37236586)
- [Cadmium Chloride results in increased abundance of Cadmium] which results in decreased expression of ARHGEF19 mRNA (PMID 37236586)
- [Cadmium Chloride results in increased abundance of Cadmium] which results in decreased expression of ARHGEF25 mRNA (PMID 37325564)
- [Cadmium Chloride results in increased abundance of Cadmium] which affects the expression of ARHGEF3 mRNA (PMID 37236586)
- [Cadmium Chloride results in increased abundance of Cadmium] which results in increased expression of ARHGEF33 mRNA (PMID 28111341)
- [Cadmium Chloride results in increased abundance of Cadmium] which results in decreased expression of ARHGEF40 mRNA (PMID 37325564)
- [Cadmium Chloride results in increased abundance of Cadmium] which results in increased expression of ARHGEF40 mRNA (PMID 28111341)
- [Cadmium Chloride results in increased abundance of Cadmium] which results in increased expression of ARID1A mRNA (PMID 37236586)
- [Cadmium Chloride results in increased abundance of Cadmium] which results in decreased expression of ARID1B mRNA (PMID 37236586)
- [Cadmium Chloride results in increased abundance of Cadmium] which results in decreased expression of ARID4A mRNA (PMID 37236586)
- [Cadmium Chloride results in increased abundance of Cadmium] which results in increased expression of ARID5A mRNA (PMID 28111341)
- [Cadmium Chloride results in increased abundance of Cadmium] which results in decreased expression of ARID5B mRNA (PMID 37236586)
- [Cadmium Chloride results in increased abundance of Cadmium] which results in decreased expression of ARK2N mRNA (PMID 37236586)
- [Cadmium Chloride results in increased abundance of Cadmium] which results in increased expression of ARL13B mRNA (PMID 37236586)
- [Cadmium Chloride results in increased abundance of Cadmium] which results in decreased expression of ARL14EP mRNA (PMID 37236586)
- [Cadmium Chloride results in increased abundance of Cadmium] which results in decreased expression of ARL15 mRNA (PMID 37236586)
- [Cadmium Chloride results in increased abundance of Cadmium] which results in decreased expression of ARL4A mRNA (PMID 37236586)
- [Cadmium Chloride results in increased abundance of Cadmium] which results in increased expression of ARL4A mRNA (PMID 37325564)
- [Cadmium Chloride results in increased abundance of Cadmium] which results in decreased expression of ARL4D mRNA (PMID 37236586)
- [Cadmium Chloride results in increased abundance of Cadmium] which affects the expression of ARL6IP4 mRNA (PMID 37236586)
- [Cadmium Chloride results in increased abundance of Cadmium] which results in decreased expression of ARL8B mRNA (PMID 37236586)
- [Cadmium Chloride results in increased abundance of Cadmium] which results in increased expression of ARL8B mRNA (PMID 37325564)
- [Cadmium Chloride results in increased abundance of Cadmium] which results in decreased expression of ARMC6 mRNA (PMID 37325564)
- [Cadmium Chloride results in increased abundance of Cadmium] which results in decreased expression of ARMC9 mRNA (PMID 37236586)
- [Cadmium Chloride results in increased abundance of Cadmium] which results in increased expression of ARMCX1 mRNA (PMID 37236586)
- [Cadmium Chloride results in increased abundance of Cadmium] which results in decreased expression of ARMT1 mRNA (PMID 37236586)
- [Cadmium Chloride results in increased abundance of Cadmium] which results in increased expression of ARRDC2 mRNA (PMID 37236586)
- [Cadmium Chloride results in increased abundance of Cadmium] which results in increased expression of ARSB mRNA (PMID 37236586)
- [Cadmium Chloride results in increased abundance of Cadmium] which affects the expression of ARTN mRNA (PMID 28111341)
- [Tetradecanoylphorbol Acetate co-treated with [Cadmium Chloride results in increased abundance of Cadmium]] affects the expression of ARXES2 mRNA (PMID 31904401)
- [Cadmium Chloride results in increased abundance of Cadmium] which results in increased expression of ASAP1 mRNA (PMID 37236586)
- [Cadmium Chloride results in increased abundance of Cadmium] which results in decreased expression of ASAP2 mRNA (PMID 28111341, 37236586, 37325564)
- [Cadmium Chloride results in increased abundance of Cadmium] which results in decreased expression of ASAP3 mRNA (PMID 37325564)
- [Cadmium Chloride results in increased abundance of Cadmium] which affects the expression of ASB1 mRNA (PMID 37236586)
- [Cadmium Chloride results in increased abundance of Cadmium] which results in decreased expression of ASB13 mRNA (PMID 37236586)
- [Cadmium Chloride results in increased abundance of Cadmium] which results in decreased expression of ASB17 mRNA (PMID 28111341)
- [Cadmium Chloride results in increased abundance of Cadmium] which results in increased expression of ASB3 mRNA (PMID 37236586)
- [Cadmium Chloride results in increased abundance of Cadmium] which results in increased expression of ASGR2 mRNA (PMID 37236586)
- [Cadmium Chloride results in increased abundance of Cadmium] which results in decreased expression of ASH1L mRNA (PMID 37236586)
- [Cadmium Chloride results in increased abundance of Cadmium] which results in increased expression of ASIC2 mRNA (PMID 37325564)
- [Cadmium Chloride results in increased abundance of Cadmium] which results in increased expression of ASNSD1 mRNA (PMID 37236586)
- [Cadmium Chloride results in increased abundance of Cadmium] which results in increased expression of ASPA mRNA (PMID 37236586)
- [Cadmium Chloride results in increased abundance of Cadmium] which results in increased expression of ASPG mRNA (PMID 37236586)
- [Cadmium Chloride results in increased abundance of Cadmium] which results in decreased expression of ASPH mRNA (PMID 37236586)
- [Cadmium Chloride results in increased abundance of Cadmium] which results in increased expression of ASPM mRNA (PMID 37236586)
- [Cadmium Chloride results in increased abundance of Cadmium] which results in increased expression of ASPSCR1 mRNA (PMID 37236586)
- [Cadmium Chloride results in increased abundance of Cadmium] which results in decreased expression of ASTE1 mRNA (PMID 37236586)
- [Cadmium Chloride results in increased abundance of Cadmium] which results in decreased expression of ASTN2 mRNA (PMID 37236586)
- [Cadmium Chloride results in increased abundance of Cadmium] which results in increased expression of ASXL1 mRNA (PMID 28111341)
- [Cadmium Chloride results in increased abundance of Cadmium] which results in increased expression of ASXL2 mRNA (PMID 28111341)
- [Cadmium Chloride results in increased abundance of Cadmium] which results in decreased expression of ATAD1 mRNA (PMID 37236586)
- [Cadmium Chloride results in increased abundance of Cadmium] which results in increased expression of ATAD1 mRNA (PMID 37325564)
- [Cadmium Chloride results in increased abundance of Cadmium] which results in decreased expression of ATAD2B mRNA (PMID 37236586)
- [Cadmium Chloride results in increased abundance of Cadmium] which results in decreased expression of ATAT1 mRNA (PMID 37325564)
- [Cadmium Chloride results in increased abundance of Cadmium] which results in decreased expression of ATF4 mRNA (PMID 37236586)
- [Cadmium Chloride results in increased abundance of Cadmium] which results in increased expression of ATF4 protein (PMID 37261864)
- [Cadmium Chloride results in increased abundance of Cadmium] which results in increased expression of ATF5 mRNA (PMID 28111341)
- 4-phenylbutyric acid inhibits the reaction [Cadmium Chloride results in increased expression of ATF6 mRNA] (PMID 38242296)
- 4-phenylbutyric acid inhibits the reaction [Cadmium Chloride results in increased expression of ATF6 protein] (PMID 38242296)
- [Cadmium Chloride results in increased abundance of Cadmium] which results in decreased expression of ATF6 mRNA (PMID 37236586)
- [Cadmium Chloride results in increased abundance of Cadmium] which results in increased expression of ATF6 protein (PMID 37261864)
- [Cadmium Chloride results in increased abundance of Cadmium] which results in decreased expression of ATG10 mRNA (PMID 37236586)
- [Cadmium Chloride results in increased abundance of Cadmium] which results in decreased expression of ATG13 mRNA (PMID 28111341)
- ATG16L1 protein affects the reaction [Cadmium Chloride results in increased cleavage of CASP3 protein] (PMID 29218509)
- [Cadmium Chloride results in increased abundance of Cadmium] which results in decreased expression of ATG16L2 mRNA (PMID 37236586)
- [Cadmium Chloride results in increased abundance of Cadmium] which results in decreased expression of ATG2B mRNA (PMID 37236586)
- [Cadmium Chloride results in increased abundance of Cadmium] which results in increased expression of ATG5 mRNA (PMID 37236586)
- [Cadmium Chloride results in increased abundance of Cadmium] which results in increased expression of ATG5 protein (PMID 31862506)
- [Cadmium Chloride results in increased abundance of Cadmium] which results in increased expression of ATG7 mRNA (PMID 37236586)
- [Cadmium Chloride results in increased abundance of Cadmium] which results in increased expression of ATIC mRNA (PMID 37236586)
- [Cadmium Chloride results in increased abundance of Cadmium] which results in decreased expression of ATL2 mRNA (PMID 37236586)
- [Cadmium Chloride results in increased abundance of Cadmium] which results in increased expression of ATL2 mRNA (PMID 37325564)
- [Cadmium Chloride results in increased abundance of Cadmium] which results in increased expression of ATOSA mRNA (PMID 37236586)
- [Cadmium Chloride results in increased abundance of Cadmium] which results in decreased expression of ATOSB mRNA (PMID 37325564)
- [Cadmium Chloride results in increased abundance of Cadmium] which results in decreased expression of ATP11A mRNA (PMID 37236586)
- [Cadmium Chloride results in increased abundance of Cadmium] which results in increased expression of ATP11A mRNA (PMID 28111341)
- [Cadmium Chloride results in increased abundance of Cadmium] which results in decreased expression of ATP11B mRNA (PMID 37236586)
- [Cadmium Chloride results in increased abundance of Cadmium] which results in decreased expression of ATP1B1 mRNA (PMID 37236586)
- [Cadmium Chloride results in increased abundance of Cadmium] which results in increased expression of ATP1B2 mRNA (PMID 33387572)
- [Cadmium Chloride results in increased abundance of Cadmium] which results in decreased expression of ATP2A2 mRNA (PMID 37236586)
- [Cadmium Chloride results in increased abundance of Cadmium] which results in increased expression of ATP2B4 mRNA (PMID 37236586)
- [Cadmium Chloride results in increased abundance of Cadmium] which results in increased oxidation of ATP5A1 protein (PMID 30529385)
- [Cadmium Chloride results in increased abundance of Cadmium] which results in increased oxidation of ATP5C1 protein (PMID 30529385)
- [Cadmium Chloride results in increased abundance of Cadmium] which results in increased expression of ATP5MC1 mRNA (PMID 37236586)
- [Cadmium Chloride results in increased abundance of Cadmium] which results in increased expression of ATP5PD mRNA (PMID 37236586)
- [Cadmium Chloride results in increased abundance of Cadmium] which results in increased expression of ATP6V0D2 mRNA (PMID 37325564)
- [Cadmium Chloride results in increased abundance of Cadmium] which results in increased expression of ATP6V1H mRNA (PMID 37325564)
- [Cadmium Chloride results in increased abundance of Cadmium] which results in increased expression of ATP7B mRNA (PMID 37236586)
- [Cadmium Chloride results in increased abundance of Cadmium] which results in increased expression of ATP8A1 mRNA (PMID 37236586)
- [Cadmium Chloride results in increased abundance of Cadmium] which results in increased expression of ATP8B1 mRNA (PMID 37325564)
- [Cadmium Chloride results in increased abundance of Cadmium] which results in decreased expression of ATP8B4 mRNA (PMID 37236586)
- [Cadmium Chloride results in increased abundance of Cadmium] which results in increased expression of ATP9A mRNA (PMID 37236586)
- [Cadmium Chloride results in increased abundance of Cadmium] which results in increased expression of ATPAF2 mRNA (PMID 37236586)
- [Cadmium Chloride results in increased abundance of Cadmium] which results in increased expression of ATXN1 mRNA (PMID 28111341)
- [Cadmium Chloride results in increased abundance of Cadmium] which results in decreased expression of ATXN2L mRNA (PMID 37236586, 37325564)
- [Cadmium Chloride results in increased abundance of Cadmium] which results in increased expression of ATXN7L3 mRNA (PMID 37236586)
- [Cadmium Chloride results in increased abundance of Cadmium] which results in increased expression of AUP1 mRNA (PMID 37236586)
- [Cadmium Chloride results in increased abundance of Cadmium] which results in decreased expression of AVIL mRNA (PMID 37325564)
- [Cadmium Chloride results in increased abundance of Cadmium] which results in decreased expression of AVL9 mRNA (PMID 28111341, 37236586)
- cyanidin-3-O-beta-glucopyranoside inhibits the reaction [Cadmium Chloride results in increased expression of AVP mRNA] (PMID 31014900)
- [Cadmium Chloride results in increased abundance of Cadmium] which results in decreased expression of AVPR1A mRNA (PMID 37236586)
- [Cadmium Chloride results in increased abundance of Cadmium] which results in decreased expression of AXIN1 mRNA (PMID 28111341)
- [Cadmium Chloride results in increased abundance of Cadmium] which results in increased expression of AXL mRNA (PMID 37236586)
- [Cadmium Chloride results in increased abundance of Cadmium] which results in decreased expression of AZIN1 mRNA (PMID 28111341)
- [Cadmium Chloride results in increased abundance of Cadmium] which results in increased expression of AZIN1 mRNA (PMID 37236586, 37325564)
- [Cadmium Chloride results in increased abundance of Cadmium] which results in decreased expression of B2M mRNA (PMID 37236586)
- [Cadmium Chloride results in increased abundance of Cadmium] which results in increased expression of B3GALNT1 mRNA (PMID 37325564)
- [Cadmium Chloride results in increased abundance of Cadmium] which results in increased expression of B3GALT1 mRNA (PMID 37236586)
- [Cadmium Chloride results in increased abundance of Cadmium] which results in decreased expression of B3GNT2 mRNA (PMID 37236586)
- [Cadmium Chloride results in increased abundance of Cadmium] which results in decreased expression of B3GNT9 mRNA (PMID 28111341)
- [Cadmium Chloride results in increased abundance of Cadmium] which results in increased expression of BABAM1 mRNA (PMID 37236586)
- [Cadmium Chloride results in increased abundance of Cadmium] which results in increased expression of BACE2 mRNA (PMID 37236586)
- BACH1 gene mutant form promotes the reaction [Cadmium Chloride results in increased expression of HMOX1 mRNA] (PMID 18271013)
- Cadmium Chloride promotes the reaction [BACH1 gene mutant form results in increased expression of HMOX1 mRNA] (PMID 18271013)
- [Cadmium Chloride results in increased abundance of Cadmium] which results in increased expression of BACH1 mRNA (PMID 37236586)
- leptomycin B inhibits the reaction [Cadmium Chloride affects the localization of BACH1 protein] (PMID 14504288)
- MAPK1 protein affects the reaction [Cadmium Chloride affects the localization of BACH1 protein] (PMID 14504288)
- MAPK3 protein affects the reaction [Cadmium Chloride affects the localization of BACH1 protein] (PMID 14504288)
- XPO1 protein affects the reaction [Cadmium Chloride affects the localization of BACH1 protein] (PMID 14504288)
- [Cadmium Chloride results in increased abundance of Cadmium] which results in decreased expression of BACH2 mRNA (PMID 37236586)
- U 0126 inhibits the reaction [Cadmium Chloride affects the localization of BACH2 protein] (PMID 14504288)
- arjunolic acid inhibits the reaction [Cadmium Chloride results in increased expression of BAD protein] (PMID 21420465)
- [Cadmium Chloride results in increased abundance of Cadmium] which results in increased expression of BAG2 mRNA (PMID 37325564)
- [Cadmium Chloride results in increased abundance of Cadmium] which results in decreased expression of BAG3 mRNA (PMID 37236586)
- [Cadmium Chloride results in increased abundance of Cadmium] which results in decreased expression of BAG5 mRNA (PMID 37236586)
- [Cadmium Chloride results in increased abundance of Cadmium] which results in decreased expression of BAIAP2 mRNA (PMID 37236586)
- [Cadmium Chloride results in increased abundance of Cadmium] which results in decreased expression of BATF3 mRNA (PMID 37325564)
- [Cadmium Chloride results in increased abundance of Cadmium] which results in increased expression of BAX protein (PMID 33359024)
- Cholesterol inhibits the reaction [Cadmium Chloride results in increased expression of BAX protein] (PMID 29486218)
- neoisoliquiritin inhibits the reaction [Cadmium Chloride results in increased expression of BAX protein] (PMID 38401882)
- Nigericin inhibits the reaction [neoisoliquiritin inhibits the reaction [Cadmium Chloride results in increased expression of BAX protein]] (PMID 38401882)
- Quercetin inhibits the reaction [Cadmium Chloride results in increased expression of BAX protein] (PMID 21337715)
- TFE3 protein inhibits the reaction [Cadmium Chloride results in increased expression of BAX protein] (PMID 30030080)
- [Cadmium Chloride results in increased abundance of Cadmium] which results in increased expression of BAZ1B mRNA (PMID 37236586)
- [Cadmium Chloride results in increased abundance of Cadmium] which results in decreased expression of BBC3 mRNA (PMID 37325564)
- [Cadmium Chloride results in increased abundance of Cadmium] which results in decreased expression of BBIP1 mRNA (PMID 28111341)
- [Cadmium Chloride results in increased abundance of Cadmium] which results in decreased expression of BBLN mRNA (PMID 28111341)
- [Cadmium Chloride results in increased abundance of Cadmium] which results in increased expression of BBLN mRNA (PMID 37236586)
- [Cadmium Chloride results in increased abundance of Cadmium] which results in decreased expression of BBX mRNA (PMID 37236586)
- [Cadmium Chloride results in increased abundance of Cadmium] which results in decreased expression of BCAM mRNA (PMID 37325564)
- [Cadmium Chloride results in increased abundance of Cadmium] which results in increased expression of BCAP29 mRNA (PMID 37325564)
- [Cadmium Chloride results in increased abundance of Cadmium] which results in increased expression of BCAP31 mRNA (PMID 37236586)
- [Cadmium Chloride results in increased abundance of Cadmium] which results in increased expression of BCAR1 mRNA (PMID 37236586)
- [Cadmium Chloride results in increased abundance of Cadmium] which results in decreased expression of BCAR3 mRNA (PMID 37236586)
- [Cadmium Chloride results in increased abundance of Cadmium] which affects the expression of BCAS2 mRNA (PMID 37236586)
- [Cadmium Chloride results in increased abundance of Cadmium] which results in increased expression of BCAT2 mRNA (PMID 37236586)
- [Cadmium Chloride results in increased abundance of Cadmium] which results in increased expression of BCL11A mRNA (PMID 28111341)
- Acetylcysteine inhibits the reaction [Cadmium Chloride results in decreased expression of BCL2 mRNA] (PMID 36750343)
- Acetylcysteine inhibits the reaction [[Cadmium Chloride results in increased abundance of Cadmium] which results in decreased expression of BCL2 mRNA] (PMID 30796935)
- Acetylcysteine inhibits the reaction [[Cadmium Chloride results in increased abundance of Cadmium] which results in decreased expression of BCL2 protein] (PMID 30796935)
- arjunolic acid inhibits the reaction [Cadmium Chloride results in decreased expression of BCL2 protein] (PMID 21420465)
- [Cadmium Chloride results in increased abundance of Cadmium] which affects the expression of BCL2 protein (PMID 33359024)
- [Cadmium Chloride results in increased abundance of Cadmium] which results in decreased expression of BCL2 mRNA (PMID 30796935, 37236586)
- [Cadmium Chloride results in increased abundance of Cadmium] which results in decreased expression of BCL2 protein (PMID 30796935)
- caffeic acid phenethyl ester inhibits the reaction [Cadmium Chloride results in decreased expression of BCL2 protein] (PMID 34743973)
- Cholesterol inhibits the reaction [Cadmium Chloride results in decreased expression of BCL2 protein] (PMID 29486218)
- neoisoliquiritin inhibits the reaction [Cadmium Chloride results in decreased expression of BCL2 protein] (PMID 38401882)
